EC 3.5.5.7: aliphatic nitrilase

Reaction catalysed:
- an aliphatic nitrile + 2 H2O = a carboxylate + NH4(+)
Comments:
- Preferentially hydrolyzes aliphatic nitriles, some of which are apparently not substrates for other known EC 3.5.5.1.
- Substrates include crotononitrile, acrylonitrile and glutaronitrile.
Class: Hydrolases (EC 3.-.-.-) > Acting on carbon-nitrogen bonds, other than peptide bonds (EC 3.5.-.-) > In nitriles (EC 3.5.5.-)
Rhea reactions: an aliphatic nitrile + 2 H2O = a carboxylate + NH4(+) (RHEA:46188)

Swiss-Prot proteins (3 in 2 organisms):
- Bradyrhizobium diazoefficiens (strain JCM 10833 / BCRC 13528 / IAM 13628 / NBRC 14792 / USDA 110): blr3397 (Q89PT3)
- Rhodococcus rhodochrous: Q02068, nitA (Q03217)
